Hmox1: innate immunity interactions
Curated in InnateDB. Organism: Mus musculus.

- Complex of 291 interactors (physical association; G3bp1 rna, Mug1 rna, Sepsecs rna, Kif24 rna, Rtn3 rna, Tmem210 rna, Bpifb5 rna, Bcas1 rna, Mamld1 rna, 4933411K16Rik rna, Mfge8 rna, Tead3 rna, Cope rna, P4htm rna, Dnttip1 rna, Rab11fip2 rna, Dnajc10 rna, Src rna, Fbxo28 rna, Fstl4 rna, Mrpl15 rna, Zc3h10 rna, Mob3b rna, Mt4 rna, Bdkrb1 rna, Hmox1 rna, 6030452D12Rik rna, Ubr3 rna, Ikbke rna, Ctnna1 rna, Dcaf7 rna, Kndc1 rna, Camk1g rna, Dcaf5 rna, Hira rna, Ranbp2 rna, Kpnb1 rna, Mink1 rna, BC025446 rna, 1700019G17Rik rna, Ddx17 rna, Taar9 rna, Pgf rna, Mapk8ip2 rna, Rps2 rna, Slc25a4 rna, Chid1 rna, Slc25a1 rna, Pycrl rna, Tmprss3 rna, Gm6460 rna, Draxin rna, Tnxb rna, Fus rna, Rangap1 rna, Stk17b rna, Gtpbp6 rna, Fgfr4 rna, Miox rna, 2310061C15Rik rna, Tnrc6c rna, Nlrc5 rna, Epn1 rna, Dlst rna, Neu1 rna, Asb13 rna, Rere rna, Luc7l2 rna, Srsf1 rna, Ccnc rna, Ebf4 rna, Chd4 rna, Mknk2 rna, Hadh rna, Scarf2 rna, 2310036O22Rik rna, Acsf2 rna, Cxcr4 rna, Ddi2 rna, Mtch2 rna, Zfp692 rna, Ifngr2 rna, March6 rna, Rundc3a rna, Snhg3 rna, Kpna2 rna, Sox15 rna, BC005537 rna, Hdac10 rna, Pcsk7 rna, Npm3 rna, Pfkl rna, Gabarap rna, Serpina10 rna, Ddx51 rna, Sdk2 rna, Csnk1g2 rna, Pi4ka rna, Rnf115 rna, Sumo3 rna, Gnpat rna, Masp2 rna, Tbrg4 rna, Vamp2 rna, Sdf2l1 rna, Alg9 rna, Cth rna, Parvg rna, Tssk5 rna, Sh3rf1 rna, Zranb2 rna, Sec24c rna, Recql5 rna, Psmd6 rna, Parl rna, Rsl24d1 rna, Rnf5 rna, Mdn1 rna, Rab4b rna, Rexo1 rna, Thumpd3 rna, Atp13a2 rna, Pou2af1 rna, Timm23 rna, Chd3 rna, Tmbim6 rna, Ifrd2 rna, Srsf5 rna, Gnas rna, Smg5 rna, Hnrnpab rna, Mal rna, Pex19 rna, Srpr rna, Rnf4 rna, Olfr1163 rna, Traf2 rna, Bap1 rna, Aspa rna, Shisa5 rna, Acaca rna, Ddx50 rna, Olfr684 rna, Rbx1 rna, Coq6 rna, Dtnb rna, Eif4g1 rna, Morc2a rna, Opn5 rna, Anapc2 rna, Lrrc33 rna, Rabggtb rna, Pdia6 rna, Tcf3 rna, Glt8d1 rna, Wdr61 rna, Inhbb rna, Adnp2 rna, Ilf3 rna, Ubp1 rna, Ranbp3 rna, R3hdm1 rna, Mcm7 rna, Xrn2 rna, Hiat1 rna, Mcm4 rna, Pa2g4 rna, P2rx4 rna, Dand5 rna, Slc29a1 rna, Elovl1 rna, Ccna2 rna, Rbm38 rna, Dtymk rna, Appbp2 rna, ORF61 rna, Mef2d rna, Mkrn1 rna, Tkt rna, Ddx49 rna, Dgkz rna, Amy1 rna, Nat10 rna, Ankzf1 rna, Cabin1 rna, Ptp4a2 rna, Lactb2 rna, Pml rna, Imp3 rna, Polr2d rna, Bst2 rna, Emd rna, 2010204K13Rik rna, D4Wsu53e rna, Lrrc71 rna, Rcl1 rna, Arhgap23 rna, Ahcy rna, Bhlhe40 rna, Cyb5r1 rna, Bag3 rna, Ivns1abp rna, Lphn1 rna, Ak2 rna, Spcs3 rna, Tug1 rna, Nedd8 rna, B4galt1 rna, Pitpnm2 rna, 2410001C21Rik rna, Actc1 rna, Rasal1 rna, Rnf123 rna, TDPOZ1 rna, 1300001I01Rik rna, Xrcc6bp1 rna, Rer1 rna, Cyb5b rna, Pcnp rna, Stmn1 rna, Nup62 rna, Gna11 rna, Ncapd2 rna, Dpp7 rna, Vipas39 rna, Arfgap1 rna, Cd72 rna, Mll2 rna, Klhdc2 rna, Mll3 rna, Rmnd1 rna, 2810008D09Rik rna, Wdr77 rna, Slc35c2 rna, Tlk2 rna, Pdcd6 rna, Irf3 rna, Rgl2 rna, Rrnad1 rna, Clk1 rna, BC005624 rna, Zcchc17 rna, Fermt3 rna, Dync1li1 rna, Ing4 rna, Ace rna, Mettl22 rna, Tef rna, Dnaja3 rna, Pafah1b3 rna, Pdcd11 rna, Atp2a1 rna, Sall1 rna, Ctsa rna, Atg4d rna, Rbm6 rna, Slc25a12 rna, Psmb7 rna, Dctn2 rna, Ino80 rna, Chtop rna, Fbxl3 rna, Bmi1 rna, Csnk1d rna, Arl1 rna, Clcn4-2 rna, Tuba3a rna, Oxct1 rna, Trim25 rna, Tbc1d23 rna, Pnp rna, Mbtd1 rna, Trim11 rna, Akt3 rna, Kif1c rna, Prpsap1 rna, Smap2 rna, Larp1 rna, Olfr456 rna, Supt4h1 rna, Spata2 rna, Uhrf1bp1l rna, Sae1 rna). rna immunoprecipitation, B cell, spleen, PMID 23553835
- Hmox1 interacts with Irf3 (physical association). anti bait coimmunoprecipitation, peritoneal macrophage, PMID 19398754
- Hmox1 interacts with Irf8 (physical association; Hmox1 dna). chromatin immunoprecipitation array, macrophage, ascites, PMID 21731497
- Hmox1 interacts with Nfkb1 (physical association; Hmox1 dna). chromatin immunoprecipitation assay, heart, PMID 19752329
- Rela interacts with Hmox1 (physical association; Hmox1 dna). chromatin immunoprecipitation assay, heart, PMID 19752329